Aspartate biosynthesis I

Organism: Oryza sativa
Source: Plant Reactome R-OSA-1119281; GO: L-aspartate biosynthetic process (GO:0006532)

aspartate biosynthesis I
Developed by Gramene.org

Part of: Amino acid biosynthesis

Steps:

(1) Aspartate aminotransferase
Inputs: L-Glu + OA
Outputs: L-Asp + 2OG
Takes place in: cytosol
Catalysed by: aspartate transaminase, L-aspartate:2-oxoglutarate transaminase activity (EC 2.6.1.1)
aspartate transaminase catalyzes the reversible conversion of L-aspartate to oxaloacetate
Where:
  L-Glu = L-glutamate(1-)
  OA = oxaloacetate(2-)
  L-Asp = L-aspartate(1-)
  2OG = 2-oxoglutarate(2-)
  aspartate transaminase = any of aspartate transaminase (LOC_OS02G14110) (Os02g0236000), aspartate transaminase (LOC_OS02G55420) (Os02g0797500), aspartate aminotransferase (LOC_OS01G55540) (Os01g0760600), aspartate transaminase (Os06g0548000), aminotransferase (LOC_Os01g65090) (Os01g0871300)
Follows, from another pathway: Asparaginase (in Asparagine degradation I)
Leads on, in another pathway, to: Phosphoenolpyruvate carboxykinase (GTP) (in Asparagine degradation I); Formation of L-Asn catalyzed by asparagine synthase (in Asparagine biosynthesis)

Genes (5): Os01g0760600, Os01g0871300, Os02g0236000, Os02g0797500, Os06g0548000